Ectonucleoside triphosphate diphosphohydrolase 5 (ENTPD5, UniProt O75356)

Organism: Homo sapiens
Cofactors: Calcium, Magnesium
EC: 3.6.1.6; 3.6.1.42

Function
Uridine diphosphatase (UDPase) that promotes protein N-glycosylation and ATP level regulation. UDP hydrolysis promotes protein N-glycosylation and folding in the endoplasmic reticulum, as well as elevated ATP consumption in the cytosol via an ATP hydrolysis cycle. Together with CMPK1 and AK1, constitutes an ATP hydrolysis cycle that converts ATP to AMP and results in a compensatory increase in aerobic glycolysis. Also hydrolyzes GDP and IDP but not any other nucleoside di-, mono- or triphosphates, nor thiamine pyrophosphate. Plays a key role in the AKT1-PTEN signaling pathway by promoting glycolysis in proliferating cells in response to phosphoinositide 3-kinase (PI3K) signaling (By similarity).

Reactions catalysed
Guanosine diphosphate + Water => Guanosine monophosphate + Phosphate
Guanosine triphosphate + Water => Guanosine diphosphate + Phosphate
Adenosine diphosphate + Water <=> Adenosine monophosphate + Phosphoric acid
dADP + Phosphate => Deoxyadenosine triphosphate + Water